# holliday junction resolvase
KEGG ortholog K03552
Symbol: hjr, hjc, hje
EC: 3.1.21.10

Functional classification:
- KEGG Orthology (KO) > Brite Hierarchies > Protein families: genetic information processing > DNA repair and recombination proteins
- Enzymes > 3. Hydrolases > 3.1  Acting on ester bonds > 3.1.21  Endodeoxyribonucleases producing 5'-phosphomonoesters > 3.1.21.10  crossover junction endodeoxyribonuclease
- DNA repair and recombination proteins > Prokaryotic type > DSBR (double strand breaks repair) > HR (homologous recombination) > Archaeal homologous recombinant proteins

Cross-references:
- COG: COG1591
- GO: 0008821

References:
- Kvaratskhelia M and White MF. Two Holliday junction resolving enzymes in Sulfolobus solfataricus. J Mol Biol 297:923-32 (2000) doi:10.1006/jmbi.2000.3624
- Nishino T et al. Dissection of the regional roles of the archaeal Holliday junction resolvase Hjc by structural and mutational analyses. J Biol Chem 276:35735-40 (2001) doi:10.1074/jbc.M104460200
